lipopolysaccharide, E coli O55-B5 (part 2 of 3)
Homo sapiens, Comparative Toxicogenomics Database, MeSH C482199

- NFE2L2 protein inhibits the reaction [lipopolysaccharide, E coli O55-B5 results in increased secretion of GCLM protein] (PMID 38454815)
- tempol inhibits the reaction [lipopolysaccharide, E coli O55-B5 results in increased secretion of GCLM protein] (PMID 38454815)
- tempol promotes the reaction [NFE2L2 protein inhibits the reaction [lipopolysaccharide, E coli O55-B5 results in increased secretion of GCLM protein]] (PMID 38454815)
- ferrostatin-1 inhibits the reaction [lipopolysaccharide, E coli O55-B5 results in decreased expression of GPX4 protein] (PMID 38454815)
- NFE2L2 protein affects the reaction [tempol inhibits the reaction [lipopolysaccharide, E coli O55-B5 results in decreased expression of GPX4 protein]] (PMID 38454815)
- tempol inhibits the reaction [lipopolysaccharide, E coli O55-B5 results in decreased expression of GPX4 protein] (PMID 38454815)
- 1,5-dihydroxyisoquinoline inhibits the reaction [lipopolysaccharide, E coli O55-B5 results in increased secretion of and results in increased acetylation of HMGB1 protein] (PMID 25517228)
- 1,5-dihydroxyisoquinoline inhibits the reaction [lipopolysaccharide, E coli O55-B5 results in increased secretion of HMGB1 protein] (PMID 25517228)
- EB-47 inhibits the reaction [lipopolysaccharide, E coli O55-B5 results in increased secretion of HMGB1 protein] (PMID 25517228)
- lipopolysaccharide, E coli O55-B5 results in increased secretion of and results in increased acetylation of HMGB1 protein (PMID 25517228)
- PARP1 protein affects the reaction [lipopolysaccharide, E coli O55-B5 results in increased secretion of HMGB1 protein] (PMID 25517228)
- SRT1720 inhibits the reaction [lipopolysaccharide, E coli O55-B5 results in increased secretion of HMGB1 protein] (PMID 25517228)
- ferrostatin-1 inhibits the reaction [lipopolysaccharide, E coli O55-B5 results in increased expression of HMOX1 protein] (PMID 38454815)
- NFE2L2 protein affects the reaction [tempol inhibits the reaction [lipopolysaccharide, E coli O55-B5 results in increased expression of HMOX1 protein]] (PMID 38454815)
- tempol promotes the reaction [lipopolysaccharide, E coli O55-B5 results in decreased expression of HMOX1 protein] (PMID 38454815)
- 9,10-dihydro-2,5-dimethoxyphenanthrene-1,7-diol inhibits the reaction [lipopolysaccharide, E coli O55-B5 results in increased expression of ICAM1 mRNA] (PMID 20590609)
- ethyl 6-(N-(2-chloro-4-fluorophenyl)sulfamoyl)cyclohex-1-ene-1-carboxylate inhibits the reaction [lipopolysaccharide, E coli O55-B5 results in increased expression of ICAM1 protein] (PMID 24080332)
- Fluvoxamine inhibits the reaction [lipopolysaccharide, E coli O55-B5 results in increased expression of ICAM1 mRNA] (PMID 27803785)
- [lipopolysaccharide, E coli O55-B5 co-treated with TNF protein] results in increased expression of ICAM1 protein (PMID 17880982)
- Polymyxin B inhibits the reaction [lipopolysaccharide, E coli O55-B5 results in increased expression of ICAM1 protein] (PMID 24080332)
- Quercetin inhibits the reaction [[lipopolysaccharide, E coli O55-B5 co-treated with TNF protein] results in increased expression of ICAM1 mRNA] (PMID 17880982)
- Quercetin inhibits the reaction [[lipopolysaccharide, E coli O55-B5 co-treated with TNF protein] results in increased expression of ICAM1 protein] (PMID 17880982)
- arsenite inhibits the reaction [[IFNG protein co-treated with lipopolysaccharide, E coli O55-B5] results in increased expression of IL12A mRNA] (PMID 25680285)
- arsenite inhibits the reaction [[IFNG protein co-treated with lipopolysaccharide, E coli O55-B5] results in increased expression of IL12B mRNA] (PMID 25680285)
- arsenite inhibits the reaction [[IFNG protein co-treated with lipopolysaccharide, E coli O55-B5] results in increased secretion of IL12B protein] (PMID 25680285)
- arsenite inhibits the reaction [[IFNG protein co-treated with lipopolysaccharide, E coli O55-B5] results in increased secretion of [IL12B protein binds to IL12A protein]] (PMID 25680285)
- [IFNG protein co-treated with lipopolysaccharide, E coli O55-B5] results in increased expression of IL12A mRNA (PMID 25680285)
- [IFNG protein co-treated with lipopolysaccharide, E coli O55-B5] results in increased expression of IL12B mRNA (PMID 25680285)
- [IFNG protein co-treated with lipopolysaccharide, E coli O55-B5] results in increased secretion of IL12B protein (PMID 25680285)
- [IFNG protein co-treated with lipopolysaccharide, E coli O55-B5] results in increased secretion of [IL12B protein binds to IL12A protein] (PMID 25680285)
- 9,10-dihydro-2,5-dimethoxyphenanthrene-1,7-diol inhibits the reaction [lipopolysaccharide, E coli O55-B5 results in increased expression of IKBKG protein] (PMID 20590609)
- [lipopolysaccharide, E coli O55-B5 binds to and results in increased activity of TLR4 protein] which results in increased secretion of IL10 protein (PMID 23266719)
- 2-tert-butylhydroquinone inhibits the reaction [lipopolysaccharide, E coli O55-B5 results in increased expression of IL12A mRNA] (PMID 25680285)
- 2-tert-butylhydroquinone inhibits the reaction [lipopolysaccharide, E coli O55-B5 results in increased secretion of [IL12B protein binds to IL12A protein]] (PMID 25680285)
- arsenite inhibits the reaction [lipopolysaccharide, E coli O55-B5 results in increased expression of IL12A mRNA] (PMID 25680285)
- arsenite inhibits the reaction [lipopolysaccharide, E coli O55-B5 results in increased secretion of [IL12B protein binds to IL12A protein]] (PMID 25680285)
- lipopolysaccharide, E coli O55-B5 results in increased secretion of [IL12B protein binds to IL12A protein] (PMID 25680285)
- NFE2L2 mutant form inhibits the reaction [2-tert-butylhydroquinone inhibits the reaction [lipopolysaccharide, E coli O55-B5 results in increased expression of IL12A mRNA]] (PMID 25680285)
- NFE2L2 mutant form inhibits the reaction [2-tert-butylhydroquinone inhibits the reaction [lipopolysaccharide, E coli O55-B5 results in increased secretion of [IL12B protein binds to IL12A protein]]] (PMID 25680285)
- NFE2L2 mutant form inhibits the reaction [arsenite inhibits the reaction [lipopolysaccharide, E coli O55-B5 results in increased expression of IL12A mRNA]] (PMID 25680285)
- NFE2L2 mutant form inhibits the reaction [arsenite inhibits the reaction [lipopolysaccharide, E coli O55-B5 results in increased secretion of [IL12B protein binds to IL12A protein]]] (PMID 25680285)
- 2-tert-butylhydroquinone inhibits the reaction [lipopolysaccharide, E coli O55-B5 results in increased expression of IL12B mRNA] (PMID 25680285)
- 2-tert-butylhydroquinone inhibits the reaction [lipopolysaccharide, E coli O55-B5 results in increased secretion of IL12B protein] (PMID 25680285)
- 2-tert-butylhydroquinone inhibits the reaction [lipopolysaccharide, E coli O55-B5 results in increased secretion of [IL23A protein binds to IL12B protein]] (PMID 25680285)
- 9,10-Dimethyl-1,2-benzanthracene inhibits the reaction [lipopolysaccharide, E coli O55-B5 results in increased secretion of IL12B protein] (PMID 36416909)
- Acyclovir inhibits the reaction [lipopolysaccharide, E coli O55-B5 results in increased secretion of IL12B protein] (PMID 36416909)
- arsenite inhibits the reaction [lipopolysaccharide, E coli O55-B5 results in increased expression of IL12B mRNA] (PMID 25680285)
- arsenite inhibits the reaction [lipopolysaccharide, E coli O55-B5 results in increased secretion of IL12B protein] (PMID 25680285)
- arsenite inhibits the reaction [lipopolysaccharide, E coli O55-B5 results in increased secretion of [IL23A protein binds to IL12B protein]] (PMID 25680285)
- Azathioprine inhibits the reaction [lipopolysaccharide, E coli O55-B5 results in increased secretion of IL12B protein] (PMID 36416909)
- Benzene inhibits the reaction [lipopolysaccharide, E coli O55-B5 results in increased secretion of IL12B protein] (PMID 36416909)
- Benzoic Acid inhibits the reaction [lipopolysaccharide, E coli O55-B5 results in increased secretion of IL12B protein] (PMID 36416909)
- Cadmium Chloride inhibits the reaction [lipopolysaccharide, E coli O55-B5 results in increased secretion of IL12B protein] (PMID 36416909)
- chlorobenzene inhibits the reaction [lipopolysaccharide, E coli O55-B5 results in increased secretion of IL12B protein] (PMID 36416909)
- Cyclophosphamide inhibits the reaction [lipopolysaccharide, E coli O55-B5 results in increased secretion of IL12B protein] (PMID 36416909)
- Cyclosporine inhibits the reaction [lipopolysaccharide, E coli O55-B5 results in increased secretion of IL12B protein] (PMID 36416909)
- Dexamethasone inhibits the reaction [lipopolysaccharide, E coli O55-B5 results in increased secretion of IL12B protein] (PMID 36416909)
- ferric oxide inhibits the reaction [lipopolysaccharide, E coli O55-B5 results in increased secretion of IL12B protein] (PMID 36416909)
- Formaldehyde inhibits the reaction [lipopolysaccharide, E coli O55-B5 results in increased secretion of IL12B protein] (PMID 36416909)
- lead chloride inhibits the reaction [lipopolysaccharide, E coli O55-B5 results in increased secretion of IL12B protein] (PMID 36416909)
- [lipopolysaccharide, E coli O55-B5 binds to and results in increased activity of TLR4 protein] which results in increased secretion of IL12B protein (PMID 23266719)
- lipopolysaccharide, E coli O55-B5 results in increased secretion of [IL23A protein binds to IL12B protein] (PMID 25680285)
- Mercuric Chloride inhibits the reaction [lipopolysaccharide, E coli O55-B5 results in increased secretion of IL12B protein] (PMID 36416909)
- methyl salicylate inhibits the reaction [lipopolysaccharide, E coli O55-B5 results in increased secretion of IL12B protein] (PMID 36416909)
- Nanotubes, Carbon promotes the reaction [[lipopolysaccharide, E coli O55-B5 binds to and results in increased activity of TLR4 protein] which results in increased secretion of IL12B protein] (PMID 23266719)
- NFE2L2 mutant form inhibits the reaction [2-tert-butylhydroquinone inhibits the reaction [lipopolysaccharide, E coli O55-B5 results in increased expression of IL12B mRNA]] (PMID 25680285)
- NFE2L2 mutant form inhibits the reaction [arsenite inhibits the reaction [lipopolysaccharide, E coli O55-B5 results in increased expression of IL12B mRNA]] (PMID 25680285)
- nonylphenol inhibits the reaction [lipopolysaccharide, E coli O55-B5 results in increased secretion of IL12B protein] (PMID 36416909)
- Prednisolone inhibits the reaction [lipopolysaccharide, E coli O55-B5 results in increased secretion of IL12B protein] (PMID 36416909)
- Ribavirin promotes the reaction [lipopolysaccharide, E coli O55-B5 results in increased secretion of IL12B protein] (PMID 36416909)
- Salicylic Acid inhibits the reaction [lipopolysaccharide, E coli O55-B5 results in increased secretion of IL12B protein] (PMID 36416909)
- Sodium Dodecyl Sulfate inhibits the reaction [lipopolysaccharide, E coli O55-B5 results in increased secretion of IL12B protein] (PMID 36416909)
- Tacrolimus inhibits the reaction [lipopolysaccharide, E coli O55-B5 results in increased secretion of IL12B protein] (PMID 36416909)
- Tetradecanoylphorbol Acetate inhibits the reaction [lipopolysaccharide, E coli O55-B5 results in increased secretion of IL12B protein] (PMID 36416909)
- tofacitinib inhibits the reaction [lipopolysaccharide, E coli O55-B5 results in increased secretion of IL12B protein] (PMID 36416909)
- Toluene inhibits the reaction [lipopolysaccharide, E coli O55-B5 results in increased secretion of IL12B protein] (PMID 36416909)
- vanillin promotes the reaction [lipopolysaccharide, E coli O55-B5 results in increased secretion of IL12B protein] (PMID 36416909)
- dapansutrile inhibits the reaction [[lipopolysaccharide, E coli O55-B5 co-treated with Nigericin] results in increased secretion of IL18 protein] (PMID 29378952)
- [lipopolysaccharide, E coli O55-B5 co-treated with Nigericin] results in increased secretion of IL18 protein (PMID 29378952)
- lipopolysaccharide, E coli O55-B5 inhibits the reaction [Croton Oil results in increased expression of IL1A protein] (PMID 8006454)
- 9,10-dihydro-2,5-dimethoxyphenanthrene-1,7-diol inhibits the reaction [lipopolysaccharide, E coli O55-B5 results in increased expression of IL1B mRNA] (PMID 20590609)
- 9,10-dihydro-2,5-dimethoxyphenanthrene-1,7-diol inhibits the reaction [lipopolysaccharide, E coli O55-B5 results in increased expression of IL1B protein] (PMID 20590609)
- [Adenosine Triphosphate co-treated with lipopolysaccharide, E coli O55-B5] results in increased expression of IL1B mRNA (PMID 33524445)
- Carbonyl Cyanide m-Chlorophenyl Hydrazone inhibits the reaction [[Adenosine Triphosphate co-treated with lipopolysaccharide, E coli O55-B5] results in increased expression of IL1B mRNA] (PMID 33524445)
- dapansutrile inhibits the reaction [[lipopolysaccharide, E coli O55-B5 co-treated with Adenosine Triphosphate] results in increased secretion of IL1B protein] (PMID 29378952)
- dapansutrile inhibits the reaction [[lipopolysaccharide, E coli O55-B5 co-treated with Nigericin] results in increased secretion of IL1B protein] (PMID 29378952)
- dapansutrile inhibits the reaction [[Pam(3)CSK(4) peptide co-treated with lipopolysaccharide, E coli O55-B5] results in increased secretion of IL1B protein] (PMID 29378952)
- [lipopolysaccharide, E coli O55-B5 co-treated with Adenosine Triphosphate] results in increased expression of and results in increased secretion of IL1B protein (PMID 29378952)
- [lipopolysaccharide, E coli O55-B5 co-treated with Adenosine Triphosphate] results in increased expression of IL1B mRNA (PMID 29378952)
- [lipopolysaccharide, E coli O55-B5 co-treated with Nigericin] results in increased secretion of IL1B protein (PMID 29378952)
- mitochondrial uncoupler BAM15 inhibits the reaction [[Adenosine Triphosphate co-treated with lipopolysaccharide, E coli O55-B5] results in increased expression of IL1B mRNA] (PMID 33524445)
- [MVK protein mutant form results in increased susceptibility to lipopolysaccharide, E coli O55-B5] which results in increased secretion of IL1B protein (PMID 21430599)
- Niclosamide inhibits the reaction [[Adenosine Triphosphate co-treated with lipopolysaccharide, E coli O55-B5] results in increased expression of IL1B mRNA] (PMID 33524445)
- NLRP3 protein affects the reaction [dapansutrile inhibits the reaction [[Pam(3)CSK(4) peptide co-treated with lipopolysaccharide, E coli O55-B5] results in increased secretion of IL1B protein]] (PMID 29378952)
- NLRP3 protein affects the reaction [[Pam(3)CSK(4) peptide co-treated with lipopolysaccharide, E coli O55-B5] results in increased secretion of IL1B protein] (PMID 29378952)
- [Pam(3)CSK(4) peptide co-treated with lipopolysaccharide, E coli O55-B5] results in increased secretion of IL1B protein (PMID 29378952)
- theaflavin-3,3'-digallate inhibits the reaction [lipopolysaccharide, E coli O55-B5 results in increased expression of IL1B mRNA] (PMID 27871911)
- tin protoporphyrin IX inhibits the reaction [lipopolysaccharide, E coli O55-B5 results in increased expression of IL1B mRNA] (PMID 24041027)
- tipifarnib inhibits the reaction [[MVK protein mutant form results in increased susceptibility to lipopolysaccharide, E coli O55-B5] which results in increased secretion of IL1B protein] (PMID 21430599)
- 1,7-dimethylxanthine inhibits the reaction [lipopolysaccharide, E coli O55-B5 results in increased expression of IL6 protein] (PMID 19962977)
- acteoside inhibits the reaction [lipopolysaccharide, E coli O55-B5 results in increased expression of IL6 mRNA] (PMID 21756928)
- ethyl 6-(N-(2-chloro-4-fluorophenyl)sulfamoyl)cyclohex-1-ene-1-carboxylate inhibits the reaction [lipopolysaccharide, E coli O55-B5 results in increased secretion of IL6 protein] (PMID 36722465)
- KEAP1 gene mutant form promotes the reaction [lipopolysaccharide, E coli O55-B5 results in increased expression of IL6 mRNA] (PMID 23906629)
- [lipopolysaccharide, E coli O55-B5 binds to and results in increased activity of TLR4 protein] which results in increased secretion of IL6 protein (PMID 23266719)
- lipopolysaccharide, E coli O55-B5 results in increased expression of and results in increased secretion of IL6 protein (PMID 25673294)
- Nanotubes, Carbon promotes the reaction [[lipopolysaccharide, E coli O55-B5 binds to and results in increased activity of TLR4 protein] which results in increased secretion of IL6 protein] (PMID 23266719)
- polydatin inhibits the reaction [lipopolysaccharide, E coli O55-B5 results in increased expression of IL6 mRNA] (PMID 21756928)
- pyrrolidine dithiocarbamic acid inhibits the reaction [lipopolysaccharide, E coli O55-B5 results in increased secretion of IL6 protein] (PMID 36722465)
- Quercetin inhibits the reaction [lipopolysaccharide, E coli O55-B5 results in increased expression of IL6 mRNA] (PMID 21756928)
- Resveratrol inhibits the reaction [lipopolysaccharide, E coli O55-B5 results in increased expression of IL6 mRNA] (PMID 21756928)
- Rutin inhibits the reaction [lipopolysaccharide, E coli O55-B5 results in increased expression of IL6 mRNA] (PMID 21756928)
- theaflavin-3,3'-digallate inhibits the reaction [lipopolysaccharide, E coli O55-B5 results in increased expression of IL6 mRNA] (PMID 27871911)
- Thiophenes inhibits the reaction [KEAP1 gene mutant form promotes the reaction [lipopolysaccharide, E coli O55-B5 results in increased expression of IL6 mRNA]] (PMID 23906629)
- tin protoporphyrin IX inhibits the reaction [lipopolysaccharide, E coli O55-B5 results in increased expression of IL6 mRNA] (PMID 24041027)
- 9,10-dihydro-2,5-dimethoxyphenanthrene-1,7-diol inhibits the reaction [lipopolysaccharide, E coli O55-B5 results in increased expression of IRAK1 mRNA] (PMID 20590609)
- KEAP1 gene mutant form promotes the reaction [lipopolysaccharide, E coli O55-B5 results in increased expression of NQO1 mRNA] (PMID 23906629)
- lipid A precursors, bacterial inhibits the reaction [lipopolysaccharide, E coli O55-B5 results in increased activity of [TLR4 protein binds to LY96 protein]] (PMID 25803856)
- lipopolysaccharide, E coli O55-B5 results in increased activity of [TLR4 protein binds to LY96 protein] (PMID 25803856)
- wogonoside inhibits the reaction [lipopolysaccharide, E coli O55-B5 results in increased phosphorylation of MAPK1 protein] (PMID 19428938)
- wogonoside inhibits the reaction [lipopolysaccharide, E coli O55-B5 results in increased phosphorylation of MAPK3 protein] (PMID 19428938)
- [Carbon co-treated with lipopolysaccharide, E coli O55-B5] results in increased expression of MMP12 mRNA (PMID 26880698)
- lipopolysaccharide, E coli O55-B5 promotes the reaction [Carbon results in increased expression of MMP12 mRNA] (PMID 26880698)
- Carbon promotes the reaction [lipopolysaccharide, E coli O55-B5 results in increased expression of MMP9 mRNA] (PMID 26880698)
- lipopolysaccharide, E coli O55-B5 promotes the reaction [Carbon results in increased expression of MMP9 mRNA] (PMID 26880698)
- MVK protein mutant form results in increased susceptibility to lipopolysaccharide, E coli O55-B5 (PMID 21430599)
- tipifarnib inhibits the reaction [MVK protein mutant form results in increased susceptibility to lipopolysaccharide, E coli O55-B5] (PMID 21430599)
- 9,10-dihydro-2,5-dimethoxyphenanthrene-1,7-diol inhibits the reaction [lipopolysaccharide, E coli O55-B5 results in increased expression of MYD88 mRNA] (PMID 20590609)
- 9,10-dihydro-2,5-dimethoxyphenanthrene-1,7-diol inhibits the reaction [lipopolysaccharide, E coli O55-B5 results in increased expression of MYD88 protein] (PMID 20590609)
- lipopolysaccharide, E coli O55-B5 promotes the reaction [Resveratrol results in increased expression of NDUFB8 protein] (PMID 24041027)
- Resveratrol promotes the reaction [lipopolysaccharide, E coli O55-B5 results in increased expression of NDUFB8 protein] (PMID 24041027)
- tin protoporphyrin IX inhibits the reaction [lipopolysaccharide, E coli O55-B5 promotes the reaction [Resveratrol results in increased expression of NDUFB8 protein]] (PMID 24041027)
- tin protoporphyrin IX inhibits the reaction [Resveratrol promotes the reaction [lipopolysaccharide, E coli O55-B5 results in increased expression of NDUFB8 protein]] (PMID 24041027)
- [lipopolysaccharide, E coli O55-B5 co-treated with arsenite] results in increased expression of NFE2L2 protein (PMID 25680285)
- NFE2L2 mutant form inhibits the reaction [[lipopolysaccharide, E coli O55-B5 co-treated with 2-tert-butylhydroquinone] results in increased expression of NQO1 mRNA] (PMID 25680285)
- NFE2L2 mutant form inhibits the reaction [[lipopolysaccharide, E coli O55-B5 co-treated with arsenite] results in increased expression of NQO1 mRNA] (PMID 25680285)
- NFE2L2 mutant form promotes the reaction [lipopolysaccharide, E coli O55-B5 results in decreased expression of NQO1 mRNA] (PMID 25680285)
- NFE2L2 protein affects the reaction [tempol inhibits the reaction [lipopolysaccharide, E coli O55-B5 results in decreased expression of NFE2L2 protein]] (PMID 38454815)
- NFE2L2 protein affects the reaction [tempol inhibits the reaction [lipopolysaccharide, E coli O55-B5 results in decreased expression of SLC7A11 protein]] (PMID 38454815)
- NFE2L2 protein inhibits the reaction [lipopolysaccharide, E coli O55-B5 results in decreased expression of NFE2L2 protein] (PMID 38454815)
- NFE2L2 protein inhibits the reaction [lipopolysaccharide, E coli O55-B5 results in decreased expression of SLC7A11 protein] (PMID 38454815)
- tempol promotes the reaction [NFE2L2 protein inhibits the reaction [lipopolysaccharide, E coli O55-B5 results in decreased expression of NFE2L2 protein]] (PMID 38454815)
- tempol promotes the reaction [NFE2L2 protein inhibits the reaction [lipopolysaccharide, E coli O55-B5 results in decreased expression of SLC7A11 protein]] (PMID 38454815)
- 5-(N-methyl-N-isobutyl)amiloride inhibits the reaction [lipopolysaccharide, E coli O55-B5 affects the localization of and results in increased activity of NFKB1 protein] (PMID 12107048)
- Amiloride inhibits the reaction [lipopolysaccharide, E coli O55-B5 affects the localization of and results in increased activity of NFKB1 protein] (PMID 12107048)
- Cimetidine inhibits the reaction [lipopolysaccharide, E coli O55-B5 affects the localization of and results in increased activity of NFKB1 protein] (PMID 12107048)
- Clonidine inhibits the reaction [lipopolysaccharide, E coli O55-B5 affects the localization of and results in increased activity of NFKB1 protein] (PMID 12107048)
- ethylisopropylamiloride inhibits the reaction [lipopolysaccharide, E coli O55-B5 affects the localization of and results in increased activity of NFKB1 protein] (PMID 12107048)
- Harmaline inhibits the reaction [lipopolysaccharide, E coli O55-B5 affects the localization of and results in increased activity of NFKB1 protein] (PMID 12107048)
- lipopolysaccharide, E coli O55-B5 affects the localization of and results in increased activity of NFKB1 protein (PMID 12107048)
- 9,10-dihydro-2,5-dimethoxyphenanthrene-1,7-diol inhibits the reaction [lipopolysaccharide, E coli O55-B5 results in increased degradation of NFKBIA protein] (PMID 20590609)
- Amiloride inhibits the reaction [lipopolysaccharide, E coli O55-B5 results in increased degradation of and results in decreased expression of NFKBIA protein] (PMID 12107048)
- lipopolysaccharide, E coli O55-B5 inhibits the reaction [deoxynivalenol results in increased degradation of NFKBIA protein] (PMID 18485432)
- lipopolysaccharide, E coli O55-B5 results in increased degradation of and results in decreased expression of NFKBIA protein (PMID 12107048)
- [Adenosine Triphosphate co-treated with lipopolysaccharide, E coli O55-B5] results in increased expression of NLRP3 protein (PMID 33524445)
- Carbonyl Cyanide m-Chlorophenyl Hydrazone inhibits the reaction [[Adenosine Triphosphate co-treated with lipopolysaccharide, E coli O55-B5] results in increased expression of NLRP3 protein] (PMID 33524445)
- [lipopolysaccharide, E coli O55-B5 co-treated with Adenosine Triphosphate] results in increased expression of NLRP3 mRNA (PMID 29378952)
- mitochondrial uncoupler BAM15 inhibits the reaction [[Adenosine Triphosphate co-treated with lipopolysaccharide, E coli O55-B5] results in increased expression of NLRP3 protein] (PMID 33524445)
- Niclosamide inhibits the reaction [[Adenosine Triphosphate co-treated with lipopolysaccharide, E coli O55-B5] results in increased expression of NLRP3 protein] (PMID 33524445)
- Fluvoxamine inhibits the reaction [lipopolysaccharide, E coli O55-B5 results in increased expression of NOS2 mRNA] (PMID 27803785)
- Atorvastatin inhibits the reaction [lipopolysaccharide, E coli O55-B5 results in decreased expression of NOS3 mRNA] (PMID 21585521)
- Atorvastatin inhibits the reaction [lipopolysaccharide, E coli O55-B5 results in decreased expression of NOS3 protein] (PMID 21585521)
- Melatonin inhibits the reaction [lipopolysaccharide, E coli O55-B5 results in decreased expression of NOS3 mRNA] (PMID 21585521)
- Melatonin inhibits the reaction [lipopolysaccharide, E coli O55-B5 results in decreased expression of NOS3 protein] (PMID 21585521)
- Melatonin promotes the reaction [Atorvastatin inhibits the reaction [lipopolysaccharide, E coli O55-B5 results in decreased expression of NOS3 protein]] (PMID 21585521)
- [lipopolysaccharide, E coli O55-B5 co-treated with 2-tert-butylhydroquinone] results in increased expression of NQO1 mRNA (PMID 25680285)
- [lipopolysaccharide, E coli O55-B5 co-treated with arsenite] results in increased expression of NQO1 mRNA (PMID 25680285)
- Resveratrol promotes the reaction [lipopolysaccharide, E coli O55-B5 results in increased expression of NRF1 mRNA] (PMID 24041027)
- tin protoporphyrin IX inhibits the reaction [Resveratrol promotes the reaction [lipopolysaccharide, E coli O55-B5 results in increased expression of NRF1 mRNA]] (PMID 24041027)
- 1,5-dihydroxyisoquinoline inhibits the reaction [lipopolysaccharide, E coli O55-B5 promotes the reaction [PARP1 protein binds to SIRT1 protein]] (PMID 25517228)
- lipopolysaccharide, E coli O55-B5 promotes the reaction [PARP1 protein binds to SIRT1 protein] (PMID 25517228)
- lipopolysaccharide, E coli O55-B5 affects the reaction [deoxynivalenol results in increased expression of PPARG mRNA] (PMID 18485432)
- Resveratrol promotes the reaction [lipopolysaccharide, E coli O55-B5 results in increased expression of PPARGC1A mRNA] (PMID 24041027)
- tin protoporphyrin IX inhibits the reaction [Resveratrol promotes the reaction [lipopolysaccharide, E coli O55-B5 results in increased expression of PPARGC1A mRNA]] (PMID 24041027)
